A biochemical reaction

Equation
ATP + Long-chain fatty acid + Acyl-carrier protein <=> AMP + Diphosphate + Long-chain acyl-[acyl-carrier protein]

Compounds
- ATP (C00002, C10H16N5O13P3)
- Diphosphate (C00013, H4P2O7)
- AMP (C00020, C10H14N5O7P)
- Acyl-carrier protein (C00229, HSR)
- Long-chain fatty acid (C00638, C3H5O2R)
- Long-chain acyl-[acyl-carrier protein] (C20683, C3H4OSR2)

Substrate-product pairs
- Long-chain fatty acid / Long-chain acyl-[acyl-carrier protein] (RC00014)
- Acyl-carrier protein / Long-chain acyl-[acyl-carrier protein] (RC00039)

Pathways
- Fatty acid degradation (map00071)

Name of this reaction: long-chain-fatty-acid:[acyl-carrier-protein] ligase (AMP-forming)
KEGG reaction R01406

Enzymes
- long-chain-fatty-acid---[acyl-carrier-protein] ligase (EC 6.2.1.20)

Orthologs
- long-chain-fatty-acid--[acyl-carrier-protein] ligase (mbtM, K01909)
- acyl-[acyl-carrier-protein]-phospholipid O-acyltransferase / long-chain-fatty-acid--[acyl-carrier-protein] ligase (aas, K05939): E. coli aas

Cross-references
- RHEA: 45591
